Pathway figure: PTEN in AD: PTEN is activated by mutant GSK3B and APP leading to inhibition of neuronal proliferation, induction of DNA injury, and neuronal apoptosis through PI3 K/AKT signaling pathway
Paper: Targeting of PP2 A/GSK3β/PTEN Axis in Alzheimer Disease: The Mooting Evidence, Divine, and Devil. Saad Misfer Alqahtani, et al. Cell Mol Neurobiol. 2025 Dec;45(NA). PMC12008108, F5
Automatic matches of the figure's words to Homo sapiens gene names (unchecked): PIK3CA, PIK3CB, PIK3CD, PIK3CG, PIK3R3, PIK3R4, PIK3R5, PIK3R6, PIK3R1, PIK3R2, GSK3A, GSK3B, APP, PTEN, MAPT, AKT1, AKT2, AKT3, PTPA

Caption: Role of PTEN in AD: PTEN is activated by mutant GSK3β and APP leading to inhibition of neuronal proliferation, induction of DNA injury, and neuronal apoptosis through PI3 K/AKT signaling pathway. PTEN inhibitors attenuate AD neuropathology by inhibiting PTEN-mediated DNA damage and neuronal apoptosis
